Relations of Homo sapiens CXCL3 in Comparative Toxicogenomics Database, through Pathway Commons
This database curates links between chemicals and genes. Its gene-to-gene pairs are inferred by rule, often only because both genes are linked to the same chemical, so the cited papers may not show a direct effect.

CXCL3 has its expression controlled by HNRNPD [PMID 21135123]; IL1A; INS [PMID 28628672]; LCN2 [PMID 24570342]; NAT10 [PMID 35877022]; TNF [PMID 30547786].
CXCL3 has its state changed by ARSB [PMID 25833952, 29794138]; CTSK.
CXCL3 is affected by 1-nitropyrene [PMID 19428942, 19879285]; 17beta-estradiol [PMID 16298037, 22574217]; 2,2',4,4'-Tetrabromodiphenyl ether [PMID 23146750]; 2,2',5,5'-tetrachlorobiphenyl [PMID 36804509]; 2,3,7,8-tetrachlorodibenzodioxine [PMID 21570461, 22298810]; 3-Nitrofluoranthene [PMID 19879285]; 3-isobutyl-1-methyl-7H-xanthine [PMID 28628672]; 4-hydroxyphenyl retinamide [PMID 15958647]; 6alpha-methylprednisolone [PMID 19192274]; Arsenic [PMID 16835338]; Butylparaben [PMID 17121429]; CGP 52608 [PMID 28238834]; Copper [PMID 20971185]; Manganese [PMID 17175027]; N(alpha)-methyl-L-tryptophan [PMID 31054353]; Primycin [PMID 28916286]; S-(1,2-dichlorovinyl)-L-cysteine [PMID 35811015]; Zinc deficiency [PMID 18316168]; aflatoxin M1 [PMID 30928695]; aldehyde [PMID 25014914]; anthra[1,9-cd]pyrazol-6(2H)-one [PMID 12832416]; aripiprazole [PMID 31476115]; atrazine [PMID 22378314]; benzene-1,2,4-triol [PMID 24530881]; benzo[a]pyrene [PMID 20064835, 22316170, 27901495].
CXCL3 is affected by benzo[a]pyrene diol epoxide I [PMID 20382639]; beryllium sulfate [PMID 16314022]; beta-naphthoflavone [PMID 32151702]; bicalutamide [PMID 15638997]; bisphenol A [PMID 20170705, 27082013]; bisphenol F [PMID 28628672]; butanal [PMID 26079696]; cadmium atom [PMID 20105457, 21120746]; cadmium dichloride [PMID 26472689]; calcitriol [PMID 26485663]; cannabidiol [PMID 31250491, 33244087, 36519830]; cannabinoid [PMID 31250491]; chondroitin sulfate [PMID 25833952]; cobalt dichloride [PMID 23052192]; copper(II) sulfate [PMID 19549813]; crocidolite asbestos [PMID 18687144, 24160326, 25757056]; crotonaldehyde [PMID 20471460]; cyclosporin A [PMID 20106945, 27989131]; dexamethasone [PMID 25047013, 28628672]; diallyl trisulfide [PMID 34995734]; dimethylarsinous acid [PMID 23487506]; dioxygen [PMID 22535156]; doxorubicin [PMID 29803840]; fulvestrant [PMID 16298037]; gemcitabine [PMID 17039268].
CXCL3 is affected by gold molecular entity [PMID 34973136]; hexadecanoic acid [PMID 30547786]; indometacin [PMID 28628672]; iron(2+) sulfate (anhydrous) [PMID 19428942]; leflunomide [PMID 28988120]; lipopolysaccharide [PMID 19428942, 21135123, 23999131, 26582142, 35811015]; manganese(II) chloride [PMID 17175027, 28801915]; methotrexate [PMID 17379860, 21678067, 24449571]; methylisothiazolinone [PMID 31629900]; methylparaben [PMID 17121429]; naphthoquinone [PMID 23811387]; nickel atom [PMID 25583101]; nickel dichloride [PMID 17312168]; nickel sulfate [PMID 18832182]; oleic acid [PMID 30547786]; ozone [PMID 11777981, 16716893, 25658374, 26342085, 26667333, 31476115]; paracetamol [PMID 29067470]; pentanal [PMID 26079696]; piroxicam [PMID 19192274, 21858171]; prednisolone [PMID 19192274]; propanal [PMID 26079696]; pterostilbene [PMID 22450950]; silicon dioxide [PMID 19428942, 22300531, 23806026, 25351596, 29341224]; sodium arsenite [PMID 19349368, 24570342, 25493608]; sodium aurothiomalate [PMID 19192274].
CXCL3 is affected by tamoxifen [PMID 16298037]; temozolomide [PMID 21509778]; tert-butyl hydroperoxide [PMID 15336504]; tunicamycin [PMID 33545341]; valproic acid [PMID 24383497, 25979313, 29154799]; vanadyl sulfate [PMID 16330358].
CXCL3 is in a complex with RORA.